Schematic representation of the effect of chitin on antigen-specific Th2 cell-mediated murine asthma
Chitin promotes antigen-specific Th2 cell-mediated murine asthma through induction of IL-33-mediated IL-1β production by DCs. Ken Arae, et al. Sci Rep. 2018;8:11721. PMC6079063, F8

Schematic representation of the effect of chitin on antigen-specific Th2 cell-mediated murine asthma. Intranasal administration of chitin induced IL-33 in the lungs, and IL-1β produced by DCs in response to that IL-33 promotes Th2 cell activation, resulting in aggravation of OVA-induced type 2-cytokine-mediated allergic airway eosinophilia that is dependent on an IL-4/IL-13-STAT6 pathway.

Text mining of the figure suggests these Homo sapiens genes: IL33, IL18, IL16
